Lithocholic Acid
Macaca fascicularis, Comparative Toxicogenomics Database, MeSH D008095

Lithocholic Acid results in decreased activity of protein:
- LDHC (PMID 3769483)
